Ortholog: SIT4-associating protein SAP155
KEGG ortholog K15457
Symbol: SAP155

[Genes in model organisms]
  Saccharomyces cerevisiae (budding yeast): SAP155, SAP4
